Target: FOXE1
Organism: Homo sapiens
Identifier: O00358
Protein name: Forkhead box protein E1

Regulation collected from pathway and interaction resources:
- GLI2 (Transcription activator GLI2) induces transcription of FOXE1 [ExTRI, GEREDB, NTNU.Curated, RegNetwork, TFactS, TRED, TRRUST, DoRothEA confidence A; PMID 14691458, 15140221, 15367491, 19360354]
- MYF5 (Myogenic factor 5) induces transcription of FOXE1 [ExTRI, NTNU.Curated; PMID 19192046]

Intercellular roles and location: intracellular, transmembrane